# GPR26
Organism: Homo sapiens
Protein name: G protein-coupled receptor 26

Receptors in cell-cell communication lists:
1. HTR1A (5-hydroxytryptamine receptor 1A): listed by Cellinker (via LIANA)